# N-terminal E2 ubiquitin-conjugating enzyme
EC 2.3.2.25
Class: Transferases > Acyltransferases > Aminoacyltransferases
Systematic name: S-ubiquitinyl-[E1 ubiquitin-activating enzyme]-L-cysteine:acceptor protein ubiquitin ligase (peptide bond-forming)
Also called: Ube2w; N-terminal ubiquitin-conjugating enzyme E2

[Reaction]
S-ubiquitinyl-[E1 ubiquitin-activating enzyme]-L-cysteine + [acceptor protein]-N-terminal-amino acid = [E1 ubiquitin-activating enzyme]-L-cysteine + N-terminal-ubiquitinyl-[acceptor protein] (overall reaction)
(1a) S-ubiquitinyl-[E1 ubiquitin-activating enzyme]-L-cysteine + [N-terminal E2 ubiquitin-conjugating enzyme]-L-cysteine = [E1 ubiquitin-activating enzyme]-L-cysteine + S-ubiquitinyl-[N-terminal ubiquitin-conjugating enzyme]-L-cysteine
(1b) S-ubiquitinyl-[N-terminal E2 ubiquitin-conjugating E2 enzyme]-L-cysteine + [acceptor protein]-N-terminal-amino acid = [N-terminal E2 ubiquitin-conjugating enzyme]-L-cysteine + N-ubiquitinyl-[acceptor protein]-N-terminal amino acid

[Substrates]
S-ubiquitinyl-[E1 ubiquitin-activating enzyme]-L-cysteine; [acceptor protein]-N-terminal-amino acid; [N-terminal E2 ubiquitin-conjugating enzyme]-L-cysteine; S-ubiquitinyl-[N-terminal E2 ubiquitin-conjugating E2 enzyme]-L-cysteine

[Products]
[E1 ubiquitin-activating enzyme]-L-cysteine; N-terminal-ubiquitinyl-[acceptor protein]; S-ubiquitinyl-[N-terminal ubiquitin-conjugating enzyme]-L-cysteine; [N-terminal E2 ubiquitin-conjugating enzyme]-L-cysteine; N-ubiquitinyl-[acceptor protein]-N-terminal amino acid

[Comment]
The enzyme ubiquitinylates the N-terminus of the acceptor protein. It is not reactive towards free lysine.

[Orthologs]
ubiquitin-conjugating enzyme E2 W (UBE2W, UBC16, K10688): human UBE2W; Arabidopsis ATUBC2-1, UBC16, UBC17, UBC18

[History]
EC 2.3.2.25 created 2015

[References]
Breitschopf K et al. A novel site for ubiquitination: the N-terminal residue, and not internal lysines of MyoD, is essential for conjugation and degradation of the protein. EMBO J 17:5964-73 (1998) PMID:9774340
Tatham MH et al. Ube2W conjugates ubiquitin to alpha-amino groups of protein N-termini. Biochem J 453:137-45 (2013) PMID:23560854
Scaglione KM et al. The ubiquitin-conjugating enzyme (E2) Ube2w ubiquitinates the N terminus of substrates. J Biol Chem 288:18784-8 (2013) PMID:23696636
